6-hydroxymethyl-dihydropterin diphosphate biosynthesis IV (Plasmodium) (MetaCyc pathway; reactions matched in BKMS-react)

1. ATP + 6-hydroxymethyl-7,8-dihydropterin = AMP + 6-hydroxymethyl-7,8-dihydropterin diphosphate
   enzyme: 2-amino-4-hydroxy-6-hydroxymethyldihydropteridine diphosphokinase (EC 2.7.6.3) [Saccharomyces cerevisiae S288C FOL1; Escherichia coli K-12 folK; Arabidopsis thaliana CytHPPK/DHPS, MitHPPK/DHPS; Bacillus subtilis subsp. subtilis str. 168 folK]
   note: natural substrates
   ids: KEGG R03503; MetaCyc H2PTERIDINEPYROPHOSPHOKIN-RXN; SABIO-RK 3292; BRENDA BR47856
2. GTP + H2O = formate + 7,8-dihydroneopterin 3'-triphosphate
   enzyme: GTP cyclohydrolase I (EC 3.5.4.16) [Homo sapiens GCH1; Mus musculus Gch1; Saccharomyces cerevisiae S288C FOL2; Escherichia coli K-12 folE; Arabidopsis thaliana GCH1; Bacillus subtilis subsp. subtilis str. 168 folE, folE2]
   note: four-step reaction (see R00428+R05046+R05048+R04639); natural substrates
   ids: KEGG R00424; MetaCyc GTP-CYCLOHYDRO-I-RXN; SABIO-RK 9177; BRENDA BR22737
3. 7,8-dihydroneopterin 3'-triphosphate = 6-(hydroxymethyl)-7,8-dihydropterin + glycolaldehyde triphosphate
   enzyme: dihydroneopterin triphosphate aldolase (EC 4.1.2.60)
   note: natural substrates
   ids: MetaCyc RXN-18377; BRENDA BR52078
Gene names in square brackets are Swiss-Prot proteins with that EC number.